Ortholog: F-type H+/Na+-transporting ATPase subunit alpha
KEGG ortholog K02111
Symbol: ATPF1A, atpA
EC: 7.1.2.2, 7.2.2.1

## Pathways
Oxidative phosphorylation (map00190)
Photosynthesis (map00195)
Metabolic pathways (map01100)

## Modules
F-type ATPase, prokaryotes and chloroplasts (M00157)

## Functional classification
KEGG Orthology (KO) > Brite Hierarchies > Protein families: metabolism > Photosynthesis proteins
Enzymes > 7. Translocases > 7.1  Catalysing the translocation of protons > 7.1.2  Linked to the hydrolysis of a nucleoside triphosphate > 7.1.2.2  H+-transporting two-sector ATPase
Enzymes > 7. Translocases > 7.2  Catalysing the translocation of inorganic cations > 7.2.2  Linked to the hydrolysis of a nucleoside triphosphate > 7.2.2.1  Na+-transporting two-sector ATPase
Photosynthesis proteins > Photosystem and electron transport system > F-type ATPase [OT]

## Genes in model organisms
Arabidopsis thaliana (thale cress): atpA
Escherichia coli K-12 MG1655: atpA
Bacillus subtilis subsp. subtilis 168: atpA
Oryza sativa japonica (Japanese rice): 107279124, atpA
Mycobacterium tuberculosis H37Rv: atpA
Pseudomonas aeruginosa PAO1: atpA
Synechocystis sp. PCC 6803: atpA

## Cross-references
COG: COG0056
GO: 0046933 0046961 0046962
TC: 3.A.2.1

## References
Kanazawa H et al. Nucleotide sequence of the genes coding for alpha, beta and gamma subunits of the proton-translocating ATPase of Escherichia coli. Biochem Biophys Res Commun 103:604-12 (1981) PMID:6277310
